MAD-MAX complex

Organism: Homo sapiens

Subunits:
Protein max (MAX, UniProt P61244). Transcription regulator. Forms a sequence-specific DNA-binding protein complex with MYC or MAD which recognizes the core sequence 5'-CAC[GA]TG-3'. The MYC:MAX complex is a transcriptional activator, whereas the MAD:MAX complex is a repressor. May repress transcription via the recruitment of a chromatin remodeling complex containing H3 'Lys-9' histone methyltransferase activity.
Max dimerization protein 1 (MXD1, UniProt Q05195). Transcriptional repressor. MAD binds with MAX to form a sequence-specific DNA-binding protein complex which recognizes the core sequence 5'-CAC[GA]TG-3'. MAD thus antagonizes MYC transcriptional activity by competing for MAX.